EC 1.1.1.170, sterol-4alpha-carboxylate 3-dehydrogenase (decarboxylating) (SABIO-RK enzyme)
Other names: 3beta-hydroxy-4beta-methyl-5alpha-cholest-7-ene-4alpha-carboxylate:NAD(P)+ 3-oxidoreductase (decarboxylating); 3beta-hydroxy-4beta-methylcholestenecarboxylate 3-dehydrogenase (decarboxylating); 3beta-hydroxy-4beta-methylcholestenoate dehydrogenase; 3beta-hydroxy-4beta-methylcholestenoate dehydrogenase; sterol 4alpha-carboxylic decarboxylase
Class: Oxidoreductases > Acting on the CH-OH group of donors > With NAD(+) or NADP(+) as acceptor

Reactions measured:
- 4 H2O + 3 NADP+ + CO2 + 5alpha-Cholest-8-en-3beta-ol <-> 3 H+ + 3 NADPH + 3 O2 + Methostenol
- NAD+ + 3beta-Hydroxy-4beta-methyl-5alpha-cholest-7-ene-4alpha-carboxylate <-> NADH + H+ + CO2 + 4alpha-Methyl-5alpha-cholest-7-en-3-one
- 6 H+ + 6 NADPH + 6 O2 + 14-Demethyllanosterol <-> 8 H2O + 6 NADP+ + 2 CO2 + Zymosterol
- NADH + NSDHL <-> Enzyme-NADH complex
- NAD+ + NSDHL <-> Enzyme-NAD+ complex